TACR1: pathway-derived functional interactions
Reactome functional interaction network. Organism: Homo sapiens.

- TACR1 is acted on by [catalysis, shared input] CYSLTR1, CYSLTR2.
- TACR1 is acted on by [expression control] NFKB1.
- TACR1 is functionally linked, without direction, to [same complex, shared input] GNA11, GNA14, GNA15, GNAQ, GNB1, GNG2, TAC1.